# CGAS
Type: protein
Organism: Homo sapiens
Identifier: Q8N884
Protein name: Cyclic GMP-AMP synthase

Curated causal relations that act on it:
SYK (Tyrosine-protein kinase SYK) up-regulates the activity of CGAS by phosphorylation at Tyr214 (GLLNTGSyYEHVKIS), Tyr215 (LLNTGSYyEHVKISA).
  Evidence (PMID 36252040; Mus musculus, RAW-264.7 cell): Mechanistically, viral infection or foreign DNA transfection triggers recruitment of the spleen tyrosine kinase (SYK) and cGAS to the endosomal vacuolar H+ pump (V-ATPase), where SYK is activated and then phosphorylates human cGASY214/215 (mouse cGasY200/201) to prime its activation.

TRIM41 (E3 ubiquitin-protein ligase TRIM41) up-regulates the activity of CGAS by ubiquitination.
  Evidence (PMID 29760876; Homo sapiens): Our finding that RINCK positively regulates cGAS activation by mediating the monoubiquitination of cGAS uncovers the function of RINCK in cGAS mediated innate immunity. Together, these data suggest that RINCK mediates cGAS monoubiquitination.

PPP6C (Serine/threonine-protein phosphatase 6 catalytic subunit) down-regulates the activity of CGAS by dephosphorylation at Ser435 (KHLDKFSsYHVKTAF).
  Evidence (PMID 32474700; Homo sapiens): In this study, we found that PPP6C suppressed phosphorylation of human cGAS (hcGAS) at S435 or mouse cGAS (mcGAS) at S420 in its substrate-binding pocket, thus preventing its binding to GTP and inhibiting the synthesis of cGAMP. These data suggest that PPP6C inhibits cGAS activity.

BLK (Tyrosine-protein kinase Blk) down-regulates the activity of CGAS by phosphorylation at Tyr215 (LLNTGSYyEHVKISA).
  Evidence (PMID 30356214): DNA damage induces nuclear translocation of cGAS in a manner that is dependent on importin-α, and the phosphorylation of cGAS at tyrosine 215-mediated by B-lymphoid tyrosine kinase-facilitates the cytosolic retention of cGAS.

CDK1 (Cyclin-dependent kinase 1) down-regulates the activity of CGAS by phosphorylation at Ser305 (MKRKRGGsPAVTLLI).
  Evidence (PMID 32351706): The major mitotic kinase CDK1-cyclin B complex phosphorylates human cGAS at S305 or mouse cGAS at S291, which inhibits its ability to synthesize cGAMP upon mitotic entry.